# Casuarictin
KEGG compound C10212

## Properties
* Formula: C41H28O26
* Exact mass: 936.0869
* Mol weight: 936.64

## Classification
* Phytochemical compounds > Others > Tannins and galloyl derivatives > Ellagitannins

## Cross-references
* CAS: 79786-00-8
* PubChem: 12398
* ChEBI: 3461
* KNApSAcK: C00002909
* J-GLOBAL: J294.472C
